Pathway figure: Extrahepatic organ-specific networks associated with NAFLD
Paper: Inter-organ metabolic interaction networks in non-alcoholic fatty liver disease. Yu-Hong Fan, et al. Front Endocrinol (Lausanne). 2024;15(NA). PMC11754069, F2
Text mining of the figure suggests these Homo sapiens genes: AGRP, NPY, POMC, CLOCK, FGF21, SPARC, GIP, FGF19, CYP7B1, BAS

Caption: Extrahepatic organ-specific networks associated with NAFLD. Adipose tissue produces adipokines that inhibit hepatic steatosis, inhibit hepatic inflammatory injury, and increase insulin sensitivity through “the hepatic-fatty axis”, “hepatic-fatty-cerebral axis”, and “hepatic-fatty-skeletal muscle axis”, which may be a form of feedback regulation. The brain receives metabolism-related signals from external organs (adipose tissue, gastrointestinal tract, etc.), to improve impaired NAFLD via food intake, energy expenditure, and biological clock pathways. The gastrointestinal tract influences extrahepatic organs such as the brain and pancreas to inhibit the development of NAFLD by releasing intestinal hormones with associated peptide metabolism, while gut microbes have a similar effect by altering short-chain fatty acids and bile acids. The endocrine pancreas improves insulin resistance and inhibits steatosis through the “hepatic-alpha-cell axis”, and “hepatic-β-cells axis”. Exercise-induced skeletal muscle production of myokines and metabolites promotes white fat burning in extrahepatic adipose tissue and inhibits intrahepatic lipogenesis, inhibiting the progression of NAFLD. Bone metabolism produces bone factors that affect hepatic steatosis, hepatitis, and liver fibrosis through the “liver-bone axis”, and with the change in bone density, the development of NAFLD will also be affected. SCN, Suprachiasmatic nucleus; NPY/AgRP, Neuropeptide Y/Agouti-related protein; PPARα, Peroxisome proliferator-activated receptor α; GLP-1, Glucagon-like peptide-1; GIP, Glucagon-releasing peptide; SCFAs, Short-chain fatty acids; CYP7B1, Hepatic Oxysterol 7-α Hydroxylase; LACA, Liver-alpha cell axis; WAT, White adipose tissue; BAT, Brown adipose tissue; SPARC, Cysteine-rich acid secretory protein. BMPs, Bone morphogenetic proteins; OPN, Osteobridging proteins; VD, Vitamin D; BMD, Bone mineral density (Drawing by Figdraw 2.0)
